Reaction: dTDP-L-oleandrose + Avermectin B1b aglycone <-> dTDP + Avermectin B1b monosaccharide (SABIO-RK)
Pathways: Biosynthesis of 12-, 14- and 16-membered macrolides; Biosynthesis of secondary metabolites; Metabolic pathways
KEGG Reaction: R06496